C7
Organism: Homo sapiens
Identifier: P10643
Protein name: Complement component C7

Regulation collected from pathway and interaction resources:
- C6 (Complement component C6) activates C7 [AlzPathway, HINT, SPIKE, Wang; PMID 10696521, 17900710, 30552328, 34667172, 36797260]
- CEBPA (CCAAT/enhancer-binding protein alpha) induces transcription of C7 [ExTRI, NTNU.Curated; PMID 12595902]
- Binding partners, no direction known: C5 [HINT, HPRD; PMID 1387399, 30552328, 34667172, 36797260]; CEBPB [KEGG]; FOS [KEGG]; IRF3 [KEGG]; NFKB1 [KEGG]

Intercellular roles and location: ecm, extracellular, secreted